A KEGG ortholog group

[Functional classification]
* KEGG Orthology (KO) > Not Included in Pathway or Brite > Unclassified: metabolism > Energy metabolism

Name of this ortholog: formate hydrogenlyase subunit 2
KEGG ortholog K15827
Symbol: hycB

[Genes in model organisms]
* Escherichia coli K-12 MG1655: hycB

[Cross-references]
* COG: COG1142
* TC: 3.D.1.9.2

[References]
* Sauter M et al. Mutational analysis of the operon (hyc) determining hydrogenase 3 formation in Escherichia coli. Mol Microbiol 6:1523-32 (1992) PMID:1625581
